Ercc2 (MGI:MGI:95413)
Organism: Mus musculus
Type: Gene Ontology causal activity model

Annotated activities:
- Ercc2 acts causally upstream of or within hair cycle process [mutant phenotype: PMID 17020410]
- Ercc2 acts causally upstream of or within hematopoietic stem cell differentiation (occurs in bone marrow; results in acquisition of features of hematopoietic stem cell) [mutant phenotype: PMID 17554309]
- Ercc2 acts causally upstream of or within nucleotide-excision repair [sequence orthology: GO_REF:0000008]
- Ercc2 acts causally upstream of or within embryonic cleavage [mutant phenotype: PMID 9426063]
- Ercc2 acts causally upstream of or within hair follicle maturation (results in maturation of hair shaft) [mutant phenotype: PMID 9651581]
- Ercc2 acts causally upstream of or within cell population proliferation (occurs in bone marrow; acts on population of hematopoietic stem cell) [mutant phenotype: PMID 17554309]
- Ercc2 acts causally upstream of or within extracellular matrix organization (occurs in hair shaft) [mutant phenotype: PMID 9651581]
- Ercc2 acts causally upstream of or within erythrocyte maturation [mutant phenotype: PMID 17020410]
- Ercc2 acts causally upstream of or within post-embryonic development [mutant phenotype: PMID 11950998]
- Ercc2 acts causally upstream of or within skin development (results in development of epidermis cornified layer) [mutant phenotype: PMID 17020410]
- Ercc2 acts causally upstream of or within DNA repair [mutant phenotype: PMID 11950998]
- Ercc2 acts causally upstream of or within positive regulation of DNA binding [mutant phenotype: PMID 17952069]
- Ercc2 acts causally upstream of or within insulin-like growth factor receptor signaling pathway [mutant phenotype: PMID 18545656]
- Ercc2 acts causally upstream of or within intrinsic apoptotic signaling pathway by p53 class mediator [mutant phenotype: PMID 18545656]
- Ercc2 acts causally upstream of or within ribosomal small subunit biogenesis [mutant phenotype: PMID 23562818]
- Ercc2 acts causally upstream of or within maturation of SSU-rRNA from tricistronic rRNA transcript (SSU-rRNA, 5.8S rRNA, LSU-rRNA) [mutant phenotype: PMID 23562818]
- Ercc2 acts causally upstream of or within central nervous system myelin formation [mutant phenotype: PMID 17952069]
- Ercc2 acts causally upstream of or within skin development (results in development of epidermis granular layer) [mutant phenotype: PMID 17020410]
- Ercc2 acts causally upstream of or within spinal cord development (results in development of spinal cord) [mutant phenotype: PMID 17020410]
- Ercc2 acts causally upstream of or within bone mineralization [mutant phenotype: PMID 17020410]
- Ercc2 acts causally upstream of or within hair cell differentiation (occurs in hair) [mutant phenotype: PMID 17020410]
- Ercc2 acts causally upstream of or within in utero embryonic development [mutant phenotype: PMID 17020410]
- Ercc2 acts causally upstream of or within multicellular organism growth [mutant phenotype: PMID 17020410]
- Ercc2 acts causally upstream of or within response to UV [mutant phenotype: PMID 17020410]
- Ercc2 acts causally upstream of or within transcription elongation by RNA polymerase I [mutant phenotype: PMID 23562818]
- Ercc2 acts causally upstream of or within response to oxidative stress [mutant phenotype: PMID 11950998]
- Ercc2 acts causally upstream of or within nucleotide-excision repair (occurs in skin) [mutant phenotype: PMID 9651581]
- Ercc2 acts causally upstream of or within UV protection [sequence orthology: GO_REF:0000008]
- Ercc2 acts causally upstream of or within determination of adult lifespan [mutant phenotype: PMID 11950998, PMID 17020410, PMID 18545656]
Other statements:
- Ercc2 (located in nucleus) [direct assay: PMID 17952069]